an N-acyl-15-methylhexadecasphinganine + 2 Fe(II)-[cytochrome b5] + O2 + 2 H(+) = an N-acyl-15-methylhexadecasphing-4-enine + 2 Fe(III)-[cytochrome b5] + 2 H2O
Rhea reaction RHEA:81479

Left side:
- an N-acyl-15-methylhexadecasphinganine [N-acyl-15-methylhexadecasphinganine]: CHEBI:70845; formula C18H36NO3R, charge 0; SMILES *C(=O)N[C@@H](CO)[C@H](O)CCCCCCCCCCCC(C)C
- O2 [dioxygen]: CHEBI:15379; formula O2, charge 0; SMILES O=O
- 2 x Fe(II)-[cytochrome b5]: GENERIC:10438; reactive part Fe(2+) (CHEBI:29033)
- 2 x H(+) [hydron]: CHEBI:15378; formula H, charge 1; SMILES [H+]
Right side:
- an N-acyl-15-methylhexadecasphing-4-enine [N-acyl-15-methylhexadecasphing-4-enine]: CHEBI:70846; formula C18H34NO3R, charge 0; SMILES *C(=O)N[C@@H](CO)[C@H](O)/C=C/CCCCCCCCCC(C)C
- 2 x Fe(III)-[cytochrome b5]: GENERIC:10439; reactive part Fe(3+) (CHEBI:29034)
- 2 x H2O [water]: CHEBI:15377; formula H2O, charge 0; SMILES O
Reaction SMILES (left to right): *C(=O)N[C@@H](CO)[C@H](O)CCCCCCCCCCCC(C)C.[Fe+2].[Fe+2].O=O.[H+].[H+]>>*C(=O)N[C@@H](CO)[C@H](O)/C=C/CCCCCCCCCC(C)C.[Fe+3].[Fe+3].[H]O[H].[H]O[H]
Status: approved, chemically balanced.

Enzymes curated in Swiss-Prot (2 proteins, 1 organisms):
- Caenorhabditis elegans: ttm-5, Putative sphingolipid delta(4)-desaturase/C4-monooxygenase (G5EC63; physiological direction left-to-right; by similarity); F33D4.4, Putative sphingolipid delta(4)-desaturase (O44186; physiological direction left-to-right; by similarity)
